Pathway: tetrahydrofolate interconversion
Organism: Ureaplasma parvum serovar 3 (strain ATCC 700970)

Class: One-carbon metabolism

Member: Formate--tetrahydrofolate ligase, gene fhs (UU221), UniProt Q9PQS1, EC 6.3.4.3
  (6S)-5,6,7,8-tetrahydrofolate + formate + ATP = (6R)-10-formyltetrahydrofolate + ADP + phosphate [RHEA:20221]
  Evidence for the pathway: by sequence model
